mt2 (ZFIN:ZDB-GENE-030131-4174)
Organism: Danio rerio
Type: Gene Ontology causal activity model

Annotated activities:
- mt2 acts causally upstream of or within response to methylmercury [direct assay: PMID 15984772]
- mt2 acts causally upstream of or within positive regulation of vascular endothelial growth factor production [mutant phenotype: PMID 26198291]
- mt2 acts causally upstream of or within positive regulation of cell migration involved in sprouting angiogenesis [mutant phenotype: PMID 26198291]
- mt2 acts causally upstream of or within angiogenesis [mutant phenotype: PMID 26198291]
- mt2 acts causally upstream of or within response to copper ion [direct assay: PMID 18987288]
- mt2 acts causally upstream of or within response to cadmium ion [expression pattern: PMID 16799861]
- mt2 acts causally upstream of or within response to metal ion [direct assay: PMID 26354112]
- mt2 acts causally upstream of or within response to zinc ion [direct assay: PMID 18477665]